TGFB2-Hepcidin feed-forward loop
Prions and Prion diseases: insights from the eye. Neena Singh, et al. Exp Eye Res. ;199:108200-108200. PMC7554122, F3

TGFβ2 upregulates transcription of hepcidin by the canonical, Smad-dependent pathway. Autocrine and paracrine activity of hepcidin downregulates Fpn, resulting in intracellular accumulation of iron, compensatory upregulation of ferritin, and increase in ROS, which upregulates TGFβ2. Heparin, a hepcidin antagonist, and antioxidants inhibit upregulation of TGFβ2 by decreasing ROS, disrupting the cycle ().

Candidate Homo sapiens genes, from OCR of the figure and alias matching: HAMP, TGFB2, TGFBR2, TGFBR1
Candidate Mus musculus genes, from OCR of the figure and alias matching: Hamp, Tgfb2, Tgfbr2, Tgfbr1
